A drug

Properties:
- Formula: C20H24N2O5
- Exact mass: 372.1685
- Mol weight: 372.41

Efficacy:
- Antitussive

This drug is Codoxime (USAN/INN).
KEGG drug D03581

Classification:
- Narcotics and psychotropics in Japan [br08308.html] > Narcotics by Cabinet Order Article 1 (163 substances)

Cross-references:
- CAS: 7125-76-0
- PubChem: 17397695
- LigandBox: D03581
- NIKKAJI: J9.646F
